PRKACG (Homo sapiens): relations recorded in HumanCyc
These relations were computed from reaction records, so a cited paper may support only one of the underlying steps.

PRKACG catalyses a step that follows the step catalysed by OGA [PMID 11788610].